Methyltestosterone
Oncorhynchus mykiss, Comparative Toxicogenomics Database, MeSH D008777

Interactions in context:
- Methyltestosterone affects the reaction [Estradiol binds to ER protein] (PMID 16398133)
